XMP biosynthesis via de novo pathway in Penicillium brevicompactum

Class: Purine metabolism

Sub-pathway: XMP from IMP
Step 1 of 1: Inosine-5'-monophosphate dehydrogenase, gene mpaF, UniProt F1DBB2, EC 1.1.1.205
  IMP + NAD(+) + H2O = XMP + NADH + H(+) [RHEA:11708]
  Cofactors: K(+)
  Regulation: Mycophenolic acid (MPA) is a non-competitive inhibitor that prevents formation of the closed enzyme conformation by binding to the same site as the amobile flap. In contrast, mizoribine monophosphate (MZP) is a competitive inhibitor that induces the closed conformation. MPA is a potent inhibitor of mammalian IMPDHs but a poor inhibitor of the bacterial enzymes. MZP is a more potent inhibitor of bacterial IMPDH.
  Location: Cytoplasm
  Evidence for the pathway: by sequence model
Step 1 of 1: Inosine-5'-monophosphate dehydrogenase, gene mpaF', UniProt A0A0B5L585, EC 1.1.1.205
  IMP + NAD(+) + H2O = XMP + NADH + H(+) [RHEA:11708]
  Cofactors: K(+)
  Regulation: Mycophenolic acid (MPA) is a non-competitive inhibitor that prevents formation of the closed enzyme conformation by binding to the same site as the amobile flap. In contrast, mizoribine monophosphate (MZP) is a competitive inhibitor that induces the closed conformation. MPA is a potent inhibitor of mammalian IMPDHs but a poor inhibitor of the bacterial enzymes. MZP is a more potent inhibitor of bacterial IMPDH.
  Location: Cytoplasm
  Function: Catalyzes the conversion of inosine 5'-phosphate (IMP) to xanthosine 5'-phosphate (XMP), the first committed and rate-limiting step in the de novo synthesis of guanine nucleotides, and therefore plays an important role in the regulation of cell growth (By similarity). Part of the gene cluster that mediates the biosynthesis of mycophenolic acid (MPA), the first isolated antibiotic natural product in the world (By similarity). Does not play a role in the biosynthesis of MPA, but is involved in self resistance to MPA, since MPA acts as an inhibitor of IMP dehydrogenases (By similarity).
  Evidence for the pathway: by sequence model
